Gentiodelphin (cpd05548) in ModelSEED biochemistry

formula C51H52O28, charge 0, mass 1111.0; SMILES O=C(C=Cc1ccc(O)c(O)c1)OC[C@H]1O[C@@H](Oc2cc(-c3[o+]c4cc([O-])cc(O[C@@H]5O[C@H](COC(=O)C=Cc6ccc(O)c(O)c6)[C@@H](O)[C@H](O)[C@H]5O)c4cc3O[C@@H]3O[C@H](CO)[C@@H](O)[C@H](O)[C@H]3O)cc(O)c2O)[C@H](O)[C@@H](O)[C@@H]1O; InChIKey CMHKKALEZOJWDP-JXKRDHHRSA-N

Synonyms: delphinidin 3-O-glucosyl-5-O-caffeoylglucoside-3'-O-caffeoylglucoside

KEGG C08641; MetaCyc CPD-7965

Formed in:
- Albireodelphin <=> Gentiodelphin (rxn07714, EC 2.3.1.-)
- Delphinidin 3,5,3'-triglucoside <=> Gentiodelphin (rxn07715)
- Caffeoyl-CoA + delphinidin 3-O-glucosyl-5-O-caffeoylglucoside-3'-O-glucoside <=> CoA + Gentiodelphin (rxn24713, EC 2.3.1.-)
- 28 Albireodelphin <=> 25 Gentiodelphin (rxn31467)
- 8 Albireodelphin => 11 Gentiodelphin (rxn31527)